MNXR131886: ubiquitinyl hydrolase 1

Reaction: coumarin 120 + Ubiquitin = Ubiquitin-AMC + H2O
Not balanced or not checked.
EC numbers: 3.4.19.12 (ubiquitinyl hydrolase 1); 3.4.22.n14

The same reaction in each source database:
- SABIO-RK 13254: H2O + Ubiquitin-AMC = Ubiquitin + NH2Mec
